Reaction: IMP (MNXM1101868) [side 1] = IMP (MNXM1101868) [side 2]
Mass and charge balanced. Transport between compartments.
Compounds:
- IMP (MNXM1101868; chebi:58053), C10H11N4O8P, charge -2, SMILES O=C1NC=NC2=C1N=CN2[C@@H]1O[C@H](COP(=O)([O-])[O-])[C@@H](O)[C@H]1O

The same reaction in each source database:
- BiGG: IMP C10H11N4O8P [model boundary] = IMP C10H11N4O8P [extracellular]
- BiGG: IMP C10H11N4O8P [periplasm] = IMP C10H11N4O8P [extracellular]
- BiGG: IMP C10H11N4O8P [chloroplast] = IMP C10H11N4O8P [cytosol]
- BiGG: IMP C10H11N4O8P [cytosol] = IMP C10H11N4O8P [extracellular]
- MetaCyc: IMP [inside] => IMP [outside]
- ModelSEED: IMP [inside] = IMP [outside]
- ModelSEED: IMP [outside] = IMP [inside]
- VMH: IMP [extracellular] => IMP [cytosol]

Names: IMP exchange; IMP transport via diffusion (extracellular to periplasm); IMP transport, chloroplast; Transport of IMP; export of IMP; IMP transport via diffusion; IMPtex; TRANS-RXNAVI-26378.ce.brachyexp.IMP_IMP; JM_Cre_721

Source identifiers: BiGG EX_imp_e, BiGG IMPtex, BiGG IMPth, BiGG IMPtr, MetaCyc TRANS-RXN0-566, ModelSEED rxn08749, ModelSEED rxn29337, ModelSEED rxn34159, VMH IMPtr
MetaNetX MNXR188255
